DLGAP2 (discs, large (Drosophila) homolog-associated protein 2)
Signalling relations curated in SPIKE. Organism: Homo sapiens.

Interacts with: SLK [PMID 17474147]; PIK3R1 [PMID 17474147]; ABL1 [PMID 17474147]; NCOA1 [PMID 17474147]; FYN [PMID 17474147]; CRK [PMID 17474147]; GRB2 [PMID 17474147]; SRC [PMID 17474147]; AHSA1 [PMID 17474147]; MTTP [PMID 17474147]; NCK1 [PMID 17474147]